# (Gal)2 (GlcNAc)4 (Man)3 (Neu5Ac)1
KEGG glycan G00393

Properties
Mass: 1932.8
Composition: (Gal)2 (GlcNAc)4 (Man)3 (Neu5Ac)1

Reactions
CMP-N-acetylneuraminate + G00393 <=> CMP + G00251 (R05905, EC 2.4.3.1)

Cross-references
CCSD
:
1720
1724
2869
3861
3863
7104
8115
8117
8118
8119
8121
8124
11308
11322
12138
22197
23767
24006
24926
34717
38506
39497
40706
41966
41994
42189
46754
GlyTouCan:
G01670UQ
JCGGDB:
JCGG-STR008047

References
Seok JS et al. Structures of the N-linked sugar chains in PAS-7 glycoprotein sharing the same protein core with PAS-6 glycoprotein from the bovine milk fat globule membrane. Biosci Biotechnol Biochem 65:901-12 (2001) PMID:11388471
